NADH + (S)-1-Pyrroline-5-carboxylic acid = NAD+ + L-Proline ( Arginine and Proline metabolism )
Source: INOH, through Pathway Commons. Organism: Homo sapiens.
The pairs below are inferred automatically from reactions and complexes. Any citations are for those, not for the pair itself. Where INOH names a whole class, such as kinases, every member is listed, tested or not.

Relations between its molecules:
(S)-1-Pyrroline-5-carboxylic acid is consumed under control of PYCR1, PYCR3.
L-proline is consumed under control of PYCR1 [PMID 10192398]; PYCR3.
(S)-1-Pyrroline-5-carboxylic acid is used to produce L-proline.
L-proline is used to produce (S)-1-Pyrroline-5-carboxylic acid.
Each of PYCR1, PYCR3 controls production of (S)-1-Pyrroline-5-carboxylic acid, L-proline.

Genes (2): PYCR1, PYCR3
Small molecules (2): (S)-1-Pyrroline-5-carboxylic acid; L-proline